4-hydroxybutyric acid
Mus musculus, Comparative Toxicogenomics Database, MeSH C111420

Interactions in context:
- ALDH5A1 gene mutant form results in increased abundance of 4-hydroxybutyric acid (PMID 29031482)
